KANK1 (Homo sapiens): relations recorded in Comparative Toxicogenomics Database
Pathway Commons computed the links between genes from records about chemicals. Many just mean that two genes share a chemical or a treatment in the cited papers.

KANK1 has its expression controlled by PPARA [PMID 19710929].
KANK1 has its state changed by AQP7 [PMID 11972053, 32406909]; AQP9 [PMID 11972053, 19341753, 32406909]; AS3MT [PMID 28537708, 32406909]; CTSL [PMID 23968587, 32406909]; GSTO1 [PMID 16930657, 32406909]; PNP [PMID 12928150, 19248796, 32406909]; SLCO1B1 [PMID 16479312, 32406909].
KANK1 is affected by (-)-epigallocatechin 3-gallate [PMID 22079256]; 17beta-estradiol [PMID 31614463]; 2,3,7,8-tetrachlorodibenzodioxine [PMID 16962184, 17101203, 19684285, 21215274, 21296121, 29704546 and 1 more]; 2-palmitoylglycerol [PMID 37199045]; 4,4'-sulfonyldiphenol [PMID 34186270]; Aflatoxin B2 alpha [PMID 30157460]; CGP 52608 [PMID 28238834]; CH-223191 [PMID 29704546]; FR900359 [PMID 37730182]; Lactic Acid [PMID 30851411]; N(alpha)-methyl-L-tryptophan [PMID 31054353]; S-(1,2-dichlorovinyl)-L-cysteine [PMID 35811015]; Silver [PMID 26014281]; aflatoxin B1 [PMID 30157460]; aristolochic acid A [PMID 33212167]; arsenite(3-) [PMID 32406909]; benzo[a]pyrene [PMID 27901495, 30157460, 32234424]; benzo[a]pyrene diol epoxide I [PMID 19150397]; benzo[e]pyrene [PMID 30157460]; bisphenol A [PMID 30903817]; caffeine [PMID 35688186]; chromium(6+) [PMID 30690063]; cisplatin [PMID 27392435]; cobalt dichloride [PMID 19320972]; copper(II) sulfate [PMID 19549813].
KANK1 is affected by coumarin [PMID 35688186]; cycloheximide [PMID 19684285]; cyclosporin A [PMID 20106945, 25562108, 27989131]; dexamethasone [PMID 22733784, 25047013]; doxorubicin [PMID 29803840]; formaldehyde [PMID 20655997, 23649840]; hydralazine [PMID 17183730]; lipopolysaccharide [PMID 35811015]; menadione [PMID 20044591]; methapyrilene [PMID 30157460]; nickel atom [PMID 24768652, 25583101]; ochratoxin A [PMID 22124623]; paracetamol [PMID 21420995, 29067470, 33387578]; pirinixic acid [PMID 19710929]; potassium chromate [PMID 22079256, 22714537]; quercetin [PMID 21632981]; sunitinib [PMID 31533062]; temozolomide [PMID 31758290]; tert-butyl hydroperoxide [PMID 15336504]; triclosan [PMID 30510588]; valproic acid [PMID 17183730, 17963808, 25979313, 29154799].
KANK1 is in a complex with G3BP1; RORA.